Relations of Homo sapiens PF4V1 in Comparative Toxicogenomics Database, through Pathway Commons
Pathway Commons computed the links between genes from records about chemicals. Many just mean that two genes share a chemical or a treatment in the cited papers.

PF4V1 is affected by CGP 52608 [PMID 28238834]; acetylsalicylic acid [PMID 17303692]; arsenite(3-) [PMID 23974009]; benzo[a]pyrene [PMID 22316170]; beta-naphthoflavone [PMID 19737606]; chromium(6+) [PMID 28596144]; cyclosporin A [PMID 27989131]; malathion [PMID 37047231]; tamoxifen [PMID 14699072]; trichostatin A [PMID 24935251]; valproic acid [PMID 24935251].
PF4V1 is in a complex with RORA.